Caption: Schematic depicting proposed mechanisms by which the nucleoside adenosine elicits an adenoprotective action in the myocardium. Adenosine affords adenoprotection against overstimulation by adrenergic agents via two mechanisms: 1) the direct attenuation of the adrenergic signaling pathway (anti-adrenergic action; top); and 2) the reduction of contractile responsiveness independently of this pathway (indirect; bottom). β-R, β1-adrenergic receptor; Gs and Gi, stimulatory and inhibitory G proteins, respectively; PP2A, protein phosphatase 2A; PLC, phospholipase C; + and − depict an activation and inhibition, respectively, in the subsequent event.
Paper: Adenoprotection of the heart involves phospholipase C-induced activation and translocation of PKC-ɛ to RACK2 in adult rat and mouse. Richard A. Fenton, et al. Am J Physiol Heart Circ Physiol. 2009 Aug;297(2):H718-H725. PMC2724201, F6
Pathway figure: Schematic depicting proposed mechanisms by which the nucleoside adenosine elicits an adenoprotective action in the myocardium
